Organism: Streptococcus pneumoniae (strain ATCC BAA-255 / R6)

Sub-pathway: D-tagatose 6-phosphate from D-galactose 6-phosphate
Step 1 of 1: Galactose-6-phosphate isomerase subunit LacA, gene lacA (spr1076), UniProt Q8DPN9, EC 5.3.1.26
  aldehydo-D-galactose 6-phosphate = keto-D-tagatose 6-phosphate [RHEA:13033]
  Evidence for the pathway: by sequence model
Step 1 of 1: Galactose-6-phosphate isomerase subunit LacB, gene lacB (spr1075), UniProt Q8DPP0, EC 5.3.1.26
  aldehydo-D-galactose 6-phosphate = keto-D-tagatose 6-phosphate [RHEA:13033]
  Evidence for the pathway: by sequence model

Pathway: D-galactose 6-phosphate degradation (carbohydrate metabolism) in Streptococcus pneumoniae (strain ATCC BAA-255 / R6).
